MNXR195698: acetyl-CoA:citramalate CoA-transferase

Reaction: acetyl-CoA + citramalate = (3S)-citramalyl-CoA + acetate
Mass and charge balanced.
Compounds:
- acetyl-CoA (MNXM1104266; chebi:57288), C23H34N7O17P3S, charge -4, SMILES CC(=O)SCCNC(=O)CCNC(=O)[C@H](O)C(C)(C)COP(=O)([O-])OP(=O)([O-])OC[C@H]1O[C@@H](N2C=NC3=C2N=CN=C3N)[C@H](O)[C@@H]1OP(=O)([O-])[O-]
- citramalate (MNXM1364397; chebi:13997), C5H6O5, charge -2, SMILES CC(O)(CC(=O)[O-])C(=O)[O-]
- (3S)-citramalyl-CoA (MNXM163785; chebi:58668), C26H37N7O20P3S, charge -5, SMILES CC(C)(COP(=O)([O-])OP(=O)([O-])OC[C@H]1O[C@@H](N2C=NC3=C2N=CN=C3N)[C@H](O)[C@@H]1OP(=O)([O-])[O-])[C@@H](O)C(=O)NCCC(=O)NCCSC(=O)C[C@](C)(O)C(=O)[O-]
- acetate (MNXM26; chebi:30089), C2H3O2, charge -1, SMILES CC(=O)[O-]
EC numbers: 2.8.3.11 (citramalate CoA-transferase)

The same reaction in each source database:
- KEGG R02955 (acetyl-CoA:citramalate CoA-transferase): Acetyl-CoA + Citramalate <=> Acetate + (3S)-Citramalyl-CoA
- Rhea 17621: citramalate + acetyl-CoA = (3S)-citramalyl-CoA + acetate
- ModelSEED rxn02120 (Acetyl-CoA:citramalate CoA-transferase; R02955): Acetyl-CoA + Citramalate = Acetate + L-Citramalyl-CoA
